# mmu-miR-5110

Organism: Mus musculus
Source: miRTarBase
Content: experimentally tested microRNA to target interactions; genes are those of the organism named

Weak evidence from HITS-CLIP, PMID 21258322 (15):
Lbh, Gal3st3, Cd59a, Tmem69, Amer2, Col4a4, Ywhaz, Vapb, Srgap3, Pcid2, Lrrc8d, A430033K04Rik, Nkx2-1, Parvb, Itsn1

Weak evidence from HITS-CLIP, PMID 23142080 (3):
Tmem260, Ubp1, Map4

Weak evidence from HITS-CLIP, PMID 23597149 (2):
Pomk Slc26a1

Weak evidence from HITS-CLIP, PMID 25083871 (5):
Nup133, Ccnd2, Rnf150, Pdpk1, Mnat1
